sn-glycerol 3-phosphate:quinone oxidoreductase
KEGG reaction R00849

## Equation
sn-Glycerol 3-phosphate + Quinone <=> Glycerone phosphate + Hydroquinone

## Compounds
  sn-Glycerol 3-phosphate (C00093, C3H9O6P)
  Glycerone phosphate (C00111, C3H7O6P)
  Quinone (C15602)
  Hydroquinone (C15603)

## Substrate-product pairs
  sn-Glycerol 3-phosphate / Glycerone phosphate (RC00029)

## Enzymes
  1.1.99.6 D-lactate dehydrogenase (acceptor) (EC 1.1.5.3)

## Cross-references
  RHEA: 18980
